Polypeptide chain elongation in Escherichia coli (strain K12 / DH10B)

Class: Protein biosynthesis

Member: Elongation factor P, gene efp (ECDH10B_4340), UniProt B1XDQ0
  Location: Cytoplasm
  Function: Involved in peptide bond synthesis. Alleviates ribosome stalling that occurs when 3 or more consecutive Pro residues or the sequence PPG is present in a protein, possibly by augmenting the peptidyl transferase activity of the ribosome. Modification of Lys-34 is required for alleviation.
  Evidence for the pathway: by sequence model
Member: Elongation factor protein EfpL, gene efpL (ECDH10B_2329), UniProt B1X869
  Location: Cytoplasm
  Function: Involved in peptide bond synthesis. Alleviates ribosome stalling at di-proline-containing sequences; in rare cases stalled nascent peptides lacking di-Pro can also be rescued.
  Evidence for the pathway: by sequence model
